MNXR185075: reaction in the MetaNetX namespace

Reaction: H(+) + a flavanone + NADPH = NADP(+) + Flavan-4-ols
Mass and charge balanced.
Compounds:
- H(+) (MNXM1; mnx:PROTON), H, charge 1, SMILES [H+]
- a flavanone (MNXM729999; chebi:28863), C15H2O2*10, charge 0, SMILES [*]C1=C([*])C([*])=C(C2OC3=C(C(=O)C2[*])C([*])=C([*])C([*])=C3[*])C([*])=C1[*]
- NADPH (MNXM738702; chebi:57783), C21H26N7O17P3, charge -4, SMILES NC(=O)C1=CN([C@@H]2O[C@H](COP(=O)([O-])OP(=O)([O-])OC[C@H]3O[C@@H](N4C=NC5=C4N=CN=C5N)[C@H](OP(=O)([O-])[O-])[C@@H]3O)[C@@H](O)[C@H]2O)C=CC1
- NADP(+) (MNXM5; chebi:58349), C21H25N7O17P3, charge -3, SMILES NC(=O)C1=CC=C[N+]([C@@H]2O[C@H](COP(=O)([O-])OP(=O)([O-])OC[C@H]3O[C@@H](N4C=NC5=C4N=CN=C5N)[C@H](OP(=O)([O-])[O-])[C@@H]3O)[C@@H](O)[C@H]2O)=C1
- Flavan-4-ols (MNXM744375; seedM:cpd37188), C15H4O2*10, charge 0, SMILES [*]C1=C([*])C([*])=C([C@H]2OC3=C([*])C([*])=C([*])C([*])=C3C(O)C2[*])C([*])=C1[*]

The same reaction in each source database:
- ModelSEED rxn43307: NADP + Flavan-4-ols = NADPH + H+ + FLAVANONES
